EC 1.1.1.325: sepiapterin reductase (L-threo-7,8-dihydrobiopterin forming)

Reaction catalysed:
- L-threo-7,8-dihydrobiopterin + NADP(+) = L-sepiapterin + NADPH + H(+)
- L-threo-tetrahydrobiopterin + 2 NADP(+) = 6-pyruvoyl-5,6,7,8-tetrahydropterin + 2 NADPH + 2 H(+)
Comments:
- This enzyme, isolated from the bacterium Chlorobium tepidum, catalyzes the final step in the de novo synthesis of tetrahydrobiopterin from GTP. cf. EC 1.1.1.153.
Class: Oxidoreductases (EC 1.-.-.-) > Acting on the CH-OH group of donors (EC 1.1.-.-) > With NAD(+) or NADP(+) as acceptor (EC 1.1.1.-)
Rhea reactions: L-threo-7,8-dihydrobiopterin + NADP(+) = L-sepiapterin + NADPH + H(+) (RHEA:32619); L-threo-tetrahydrobiopterin + 2 NADP(+) = 6-pyruvoyl-5,6,7,8-tetrahydropterin + 2 NADPH + 2 H(+) (RHEA:32623)

Swiss-Prot proteins (1 in 1 organisms):
- Chlorobaculum tepidum (strain ATCC 49652 / DSM 12025 / NBRC 103806 / TLS) (Chlorobium tepidum): CT0609 (Q8KES3)
